VPA reduces the cytolytic activity in NK lymphocytes against tumor cells
Exploring the Drug Repurposing Versatility of Valproic Acid as a Multifunctional Regulator of Innate and Adaptive Immune Cells. Rodolfo Soria-Castro, et al. J Immunol Res. 2019;2019:9678098. PMC6437734, F7

VPA reduces the cytolytic activity in NK lymphocytes against tumor cells. VPA reduces the expression of certain receptors that participate in the identification of tumor cells, including NKp46, NKp30 (not shown), and NKG2D. This last system of receptors recognizes overexpressed stress molecules (UBLP3/MIC) in malignant cells, which leads to the activation of different lytic-related activation pathways in the NK cell. It is feasible that VPA affects these pathways, including IFN-γ secretion by reducing STAT5 phosphorylation, as well as the production of both granzyme B and perforin, which are intimately linked to cellular degranulation. VPA also diminishes NF-κB activation and the expression of NKG2D, by promoting the acetylation and methylation of the H3 histone that is next to the locus of this gene, and it blocks HDAC3, which strongly impacts STAT3 phosphorylation, which is required for the expression of this receptor. Furthermore, VPA blocks the cell cycle progression and increases the expression of both PD1 and the death ligand PD-L1, which is correlated with an increase in caspase expression and therefore with apoptosis. Green arrows indicate the processes, molecules, or mediators in the signaling pathway that are augmented and/or promoted by VPA. Red arrows indicate processes, molecules, or mediators in the signaling pathway that are inhibited by VPA.

Text mining of the figure suggests these Mus musculus genes: mic, Hdac3, H3, Stat3, Mprf
